Relations of Homo sapiens GCNT2 in HumanCyc, through Pathway Commons
The pairs below are inferred automatically from reactions and complexes. Any citations are for those, not for the pair itself.

GCNT2 catalyses a step that follows the step catalysed by SLC35A3 [PMID 8449405, 11739194]; SLC35B4 [PMID 8449405, 11739194]; SLC35D2 [PMID 8449405, 11739194]; UAP1 [PMID 8025165, 8449405, 9603950, 11739194].
GCNT2 catalyses a step that precedes the step catalysed by NME1 [PMID 8449405, 9924799, 11739194]; NME2 [PMID 8449405, 9924799, 11739194]; NME2P1 [PMID 8449405, 11739194]; NME3 [PMID 8449405, 11739194]; NME4 [PMID 8449405, 9098850, 11739194]; NME5 [PMID 8449405, 11739194]; NME6 [PMID 8449405, 11739194]; NME7 [PMID 8449405, 11739194]; RRM1 [PMID 8449405, 11739194, 16376858]; RRM2 [PMID 8449405, 11739194, 16376858]; RRM2B [PMID 8449405, 11739194].